Caption: mRNAs differentially expressed across tissues under well-watered and water-deficit stress within a simplified flavonoid biosynthetic pathway. Color codes correspond to those used in Figure 1: Purple (skin-specific), green (pulp-specific), and brown (seed-specific). Letters in parentheses following the Unigene name correspond to the cluster assignment. Intermediates colors indicate genes expressed equally within two tissues. The three genes that lack color-coding were not differentially expressed. Yellow and blue squares indicate mRNAs over-expressed under water-deficit and well-watered tissues, respectively, with in tissue type indicated inside the square (P: pulp; SK: skin; SD: seed).
Paper: Tissue-specific mRNA expression profiling in grape berry tissues. Jerome Grimplet, et al. BMC Genomics. 2007;8:187-187. PMC1925093, F3
Pathway figure: mRNAs differentially expressed across tissues under well-watered and water-deficit stress within a simplified flavonoid biosynthetic pathway
